Caption: The proposed mechanism by which metabolites related to the Glu pathway impart resistance to CAP. Glu enters the tricarboxylic acid (TCA) cycle and synthesizes GSH, directly or indirectly influencing the TCA cycle and GSH metabolism by VB5. Pyruvate (Pyr), Malate (Mal), Coenzyme A (CoA), and Acetyl coenzyme A (Acetyl-CoA).
Paper: Glutamate-pantothenate pathway promotes antibiotic resistance of Edwardsiella tarda. Bei-bei Yan, et al. Front Microbiol. 2023;14:1264602. PMC10533917, F9
Pathway figure: Glutamate-pantothenate pathway promotes antibiotic resistance of Edwardsiella tarda
